PEX10 (SGD:S000002673)
GO-CAM causal activity model. Organism: Saccharomyces cerevisiae S288C.

Annotated activities:
- PEX10 acts in protein import into peroxisome matrix [PMID 15536088]
- PEX10 has ubiquitin protein ligase activity [PMID 18644345]
- PEX10 has zinc ion binding [PMID 30358795]
Other statements:
- PEX10 (located in peroxisomal membrane) [PMID 12876220]
- PEX10 (part of peroxisomal importomer complex) [PMID 22375831]